2 reactions in ModelSEED biochemistry, ordered through shared intermediates.

1. rxn25680 | RXN-9588.c | H2O + Dhurrin <=> beta-D-Glucose + (S)-4-Hydroxymandelonitrile | EC 3.2.1.-; dG'0 -2.6 +/- 0.4 kcal/mol (eQuilibrator)
2. rxn44037 | unnamed reaction | H2O + Dhurrin <=> D-Glucose + (S)-4-Hydroxymandelonitrile | dG'0 -2.7 +/- 0.5 kcal/mol (eQuilibrator)

Name of this MetaCyc pathway: dhurrin degradation
Classes: Cyanogenic Glucoside Degradation; Nitrogen Containing Glucoside Degradation; Nitrogen Containing Secondary Compound Degradation; Secondary Metabolite Degradation; Degradation/Utilization/Assimilation